Wnt/Beta-catenin signalling: function, biological mechanisms, and therapeutic opportunities
Wnt/β-catenin signalling: function, biological mechanisms, and therapeutic opportunities. Jiaqi Liu, et al. Signal Transduct Target Ther. 2022;7:3. PMC8724284, F3

Wnt/β-catenin pathway and non-cancer diseases. Dysregulation of the Wnt/β-catenin pathway is involved in lung diseases, heart diseases, liver diseases, hair diseases, bone diseases, and nervous diseases. MI myocardial infarction, COPD chronic obstructive pulmonary disease, IPF idiopathic pulmonary fibrosis, BPD bronchopulmonary dysplasia, AIH autoimmune hepatitis
